# TPSAB1 homotetramer

Organism: Homo sapiens
Source: CORUM
Cell line: human lung
Purification: affinity chromatography technology
Reference: PMID 15311937

Beta-tryptase (TPSB1) is a trypsin-like serine protease that constitutes a principal and specific component of the secretory granules in all human mast cells. This enzyme is stored within the secretory granules of mast cells and is released upon cellular activation leading to degranulation. In purified form, beta-tryptase tetramers spontaneously dissociate into inactive monomers under neutral pH conditions in physiological salt solutions in the absence of heparin (PMID: 18039527).

Subunits (1):
- TPSAB1 (tryptase alpha/beta 1): Tryptase alpha/beta-1; 4 copies

Synonyms: Beta tryptase
Functions: proteolysis
Drugs: Using tryptase activity experiments, it was shown that nafamostat and (the non-FDA approved drug gabexate mesilate) inhibit the activity of the beta-tryptase activity (PMID: 12642398). As of note, beta-tryptase activity stems from the TPSAB1 homotetramer and the TPSB2 homotetramer.
